Xanthine dehydrogenase (XDH1, UniProt Q8GUQ8)

Organism: Arabidopsis thaliana
Cofactors: FAD, molybdenum cofactor (Moco)
EC: 1.17.1.4; 1.17.3.2

Reactions catalysed:
Hypoxanthine + NAD + Water => Xanthine + NADH + Hydrogen Ion
Xanthine + NAD + Water <=> Uric acid + NADH + Hydrogen Ion
1-Methylxanthine + Water + Oxygen => 1-Methyluric acid + Hydrogen peroxide
Paraxanthine + Oxygen + Water => 1,7-Dimethyluric acid + Hydrogen peroxide
Theobromine + Water + Oxygen => 3,7-Dimethyluric acid + Hydrogen peroxide
7-Methylxanthine + Oxygen + Water => 7-Methyluric acid + Hydrogen peroxide

Function:
Xanthine dehydrogenase is an enzyme in the cytosol that catalyzes two subsequent reaction in the AMP degradation pathway: the conversion of hypoxanthine into xanthine and the conversion of xanthine into urate. In Arabidopsis thaliana, xanthine dehydrogenase is encoded by 2 differentially expressed genes (XDH1, XDH2). It requires [2Fe-2S] cluster, FAD, and Moco as cofactors.